Reaction: (1R,2R,4S)-isodihydrocarveol (MNXM4903) + NADP(+) (MNXM5) = (R)-(+)-citronellal (MNXM5387) + NADPH (MNXM738702)
Not balanced or not checked.
Compounds:
- (1R,2R,4S)-isodihydrocarveol (MNXM4903; chebi:150), C10H18O, charge 0, SMILES C=C(C)[C@H]1CC[C@@H](C)[C@H](O)C1
- NADP(+) (MNXM5; chebi:58349), C21H25N7O17P3, charge -3, SMILES NC(=O)C1=CC=C[N+]([C@@H]2O[C@H](COP(=O)([O-])OP(=O)([O-])OC[C@H]3O[C@@H](N4C=NC5=C4N=CN=C5N)[C@H](OP(=O)([O-])[O-])[C@@H]3O)[C@@H](O)[C@H]2O)=C1
- (R)-(+)-citronellal (MNXM5387; chebi:299), C10H18O, charge 0, SMILES CC(C)=CCC[C@@H](C)CC=O
- NADPH (MNXM738702; chebi:57783), C21H26N7O17P3, charge -4, SMILES NC(=O)C1=CN([C@@H]2O[C@H](COP(=O)([O-])OP(=O)([O-])OC[C@H]3O[C@@H](N4C=NC5=C4N=CN=C5N)[C@H](OP(=O)([O-])[O-])[C@@H]3O)[C@@H](O)[C@H]2O)C=CC1

The same reaction in each source database:
- ModelSEED: NADP + H+ + (1R,2R,4S)-Iso-dihydrocarveol = NADPH + (R)-(+)-Citronellal

Names: alcohol dehydrogenase [NAD(P)+]; ALCOHOL-DEHYDROGENASE-NADP+-RXN.c.metaexp.CPD-10032_CPD-12885_NADP_NADPH; alcohol dehydrogenase [NAD(P)]; alcohol:NAD(P)+ oxidoreductase; aldehyde reductase (NADPH/NADH); retinal reductase; alcohol dehydrogenase [NAD(P)(+)]
EC numbers: 1.1.1.71 (alcohol dehydrogenase [NAD(P)(+)])
Source identifiers: ModelSEED rxn35804
MetaNetX MNXR181140
